Reaction: H(+) (MNXM1) + 5beta-cholestane-3alpha,7alpha-diol (MNXM730484) + O2 (MNXM735438) + NADPH (MNXM738702) = NADP(+) (MNXM5) + 5beta-cholestane-3alpha,7alpha,27-triol (MNXM729417) + H2O (WATER)
Mass and charge balanced.
Compounds:
- H(+) (MNXM1; mnx:PROTON), H, charge 1, SMILES [H+]
- 5beta-cholestane-3alpha,7alpha-diol (MNXM730484; chebi:28047), C27H48O2, charge 0, SMILES CC(C)CCC[C@@H](C)[C@H]1CC[C@H]2[C@@H]3[C@H](O)C[C@@H]4C[C@H](O)CC[C@]4(C)[C@H]3CC[C@]12C
- O2 (MNXM735438; chebi:15379), O2, charge 0, SMILES O=O
- NADPH (MNXM738702; chebi:57783), C21H26N7O17P3, charge -4, SMILES NC(=O)C1=CN([C@@H]2O[C@H](COP(=O)([O-])OP(=O)([O-])OC[C@H]3O[C@@H](N4C=NC5=C4N=CN=C5N)[C@H](OP(=O)([O-])[O-])[C@@H]3O)[C@@H](O)[C@H]2O)C=CC1
- NADP(+) (MNXM5; chebi:58349), C21H25N7O17P3, charge -3, SMILES NC(=O)C1=CC=C[N+]([C@@H]2O[C@H](COP(=O)([O-])OP(=O)([O-])OC[C@H]3O[C@@H](N4C=NC5=C4N=CN=C5N)[C@H](OP(=O)([O-])[O-])[C@@H]3O)[C@@H](O)[C@H]2O)=C1
- 5beta-cholestane-3alpha,7alpha,27-triol (MNXM729417; biggM:CE0233), C27H48O3, charge 0, SMILES C[C@H](CCCC(C)(C)O)[C@H]1CC[C@@H]2[C@@H]3[C@@H](CC[C@@]21C)C1(C)CC[C@H](O)C[C@@H]1C[C@@H]3O
- H2O (WATER; mnx:WATER), H2O, charge 0, SMILES [H]O[H]

The same reaction in each source database:
- BiGG: H2O H2O + Nicotinamide adenine dinucleotide phosphate + 5beta-cholestane-3alpha,7alpha,27-triol = H+ + Nicotinamide adenine dinucleotide phosphate - reduced + O2 O2 + 3alpha,7alpha-Dihydroxy-5beta-cholestane
- VMH: O2 + h + Nicotinamide adenine dinucleotide phosphate - reduced + 5beta-cholestane-3alpha,7alpha-diol => Water + Nicotinamide adenine dinucleotide phosphate + 5beta-cholestane-3alpha,7alpha,27-triol

Names: RE1826

Source identifiers: BiGG RE1826C, VMH RE1826C, VMH RE1826M
MetaNetX MNXR103553
